 γ-glutamyl-γ-aminobutyraldehyde dehydrogenase 	 (NAD/NADP-dependent betaine aldehyde dehydrogenase, betB, UniProt Q02DY9)

Organism: Pseudomonas aeruginosa UCBPP-PA14
EC: 1.2.1.8

Reactions catalysed:
4-(γ-glutamylamino)butanal + Water + NADP => 4-(Glutamylamino) butanoate + 2 Hydrogen Ion + NADPH
γ-Glutamyl-γ-butyraldehyde + NADP + Water => γ-glutamyl-γ-aminobutyrate + NADPH + 2 Hydrogen Ion

Function:
Involved in the biosynthesis of the osmoprotectant glycine betaine. Catalyzes the reversible oxidation of betaine aldehyde to the corresponding acid.